A biochemical reaction

Equation:
Citrate <=> cis-Aconitate + H2O

Compounds:
* H2O (C00001, H2O)
* Citrate (C00158, C6H8O7)
* cis-Aconitate (C00417, C6H6O6)

Substrate-product pairs:
* Citrate / cis-Aconitate (RC00498)

Pathways:
* Citrate cycle (TCA cycle) (map00020)
* Glyoxylate and dicarboxylate metabolism (map00630)
* Other carbon fixation pathways (map00720)
* Metabolic pathways (map01100)
* Biosynthesis of secondary metabolites (map01110)
* Microbial metabolism in diverse environments (map01120)
* 2-Oxocarboxylic acid metabolism (map01210)

Modules:
* Citrate cycle (TCA cycle, Krebs cycle) (M00009)
* Citrate cycle, first carbon oxidation, oxaloacetate => 2-oxoglutarate (M00010)
* Glyoxylate cycle (M00012)
* Reductive citrate cycle (Arnon-Buchanan cycle) (M00173)
* Methylaspartate cycle (M00740)

Name of this reaction: citrate hydro-lyase (cis-aconitate-forming)
KEGG reaction R01325

Enzymes:
* aconitate hydratase (EC 4.2.1.3)

Orthologs:
* aconitate hydratase (ACO, K01681): human ACO1, ACO2; budding yeast ACO1; Arabidopsis ACO3, ACO2, ACO1
* aconitate hydratase 2 / 2-methylisocitrate dehydratase (acnB, K01682): E. coli acnB
* aconitate hydratase A / 2-methylisocitrate dehydratase (acnA, K27802): E. coli acnA

Cross-references:
* RHEA: 10231
